raffinose degradation locus of Streptococcus pneumoniae (PUL0037)
============================================================

Experimentally studied polysaccharide utilization locus (dbCAN-PUL).
Substrate: raffinose
Direction: degradation
Organism: Streptococcus pneumoniae
Genome: AE005672.3, 1798266-1808537
Loci: rafSR-aga-rafEFG-gtfA-rafX
Evidence: enzyme activity assay
PMID: 31591266
CAZyme families: GH13_18,GH36
Paper: Molecular analysis of an enigmatic Streptococcus pneumoniae virulence factor: The raffinose-family oligosaccharide utilization system. 31591266, J Biol Chem. 2019 Nov 15;294(46):17197-17208. doi: 10.1074/jbc.RA119.010280. Epub 2019 Oct 7.

Streptococcus pneumoniae is an opportunistic respiratory pathogen that can spread to other body sites, including the ears, brain, and blood. The ability of this bacterium to break down, import, and metabolize a wide range of glycans is key to its virulence. Intriguingly, S. pneumoniae can utilize several plant oligosaccharides for growth in vitro, including raffinose-family oligosaccharides (RFOs, which are alpha-(1-->6)-galactosyl extensions of sucrose). An RFO utilization locus has been identified in the pneumococcal genome; however, none of the proteins encoded by this locus have been biochemically characterized. The enigmatic ability of S. pneumoniae to utilize RFOs has recently received attention because mutations in two of the RFO locus genes have been linked to the tissue tropism of clinical pneumococcal isolates. Here, we use functional studies combined with X-ray crystallography to show that although the pneumococcal RFO locus encodes for all the machinery required for uptake and degradation of RFOs, the individual pathway components are biochemically inefficient. We also demonstrate that the initiating enzyme in this pathway, the alpha-galactosidase Aga (a family 36 glycoside hydrolase), can cleave alpha-(1-->3)-linked galactose units from a linear blood group antigen. We propose that the pneumococcal RFO pathway is an evolutionary relic that is not utilized in this streptococcal species and, as such, is under no selection pressure to maintain binding affinity and/or catalytic efficiency. We speculate that the apparent contribution of RFO utilization to pneumococcal tissue tropism may, in fact, be due to the essential role the ATPase RafK plays in the transport of other carbohydrates.

Genes in order:

SP_1893, 1-1194 (-): transporter, TC 9.B.67.1.2
SP_1894 (gtfA), 1332-2774 (-): CAZyme, GH13_18
SP_1895 (rafG), 3132-3968 (-): transporter, TC 3.A.1.1.28
SP_1896 (rafF), 3979-4869 (-): transporter, TC 3.A.1.1.28
SP_1897 (rafE), 4859-6118 (-): transporter, TC 3.A.1.1.28
SP_1898 (aga), 6210-8372 (-): CAZyme, GH36
SP_1899 (msmR), 8480-9337 (+): transcription factor, HTH_AraC,HTH_AraC,DBD-SUPERFAMILY + 0036286,DBD-SUPERFAMILY + 0035607
SP_1900, 9337-9337 (+): transcription factor, HTH_11,DBD-SUPERFAMILY + 0039384